nos2b (ZFIN:ZDB-GENE-080916-1)
GO-CAM causal activity model. Organism: Danio rerio.

Annotated activities:
- nos2b acts causally upstream of or within response to lipopolysaccharide [direct assay: PMID 19501636]
- nos2b acts causally upstream of or within response to wounding [direct assay: PMID 19501636]
- nos2b acts causally upstream of or within inflammatory response to wounding [mutant phenotype: PMID 26444552]